2,4-dinitrophenyl-S-(N-acetylcysteine)
Homo sapiens, Comparative Toxicogenomics Database, MeSH C098267

Interactions in context:
- 2,4-dinitrophenyl-S-(N-acetylcysteine) inhibits the reaction [ABCC4 protein results in increased transport of Methotrexate] (PMID 11856762)
